Reaction: 3 malonyl-CoA + 4-coumaroyl-CoA + 3 H(+) = 4-coumaroyltriacetic acid lactone + 3 CO2 + 4 CoA
Mass and charge balanced.
Compounds:
- malonyl-CoA (MNXM1106093; chebi:57384), C24H33N7O19P3S, charge -5, SMILES CC(C)(COP(=O)([O-])OP(=O)([O-])OC[C@H]1O[C@@H](N2C=NC3=C2N=CN=C3N)[C@H](O)[C@@H]1OP(=O)([O-])[O-])[C@@H](O)C(=O)NCCC(=O)NCCSC(=O)CC(=O)[O-]
- 4-coumaroyl-CoA (MNXM1363815; chebi:57355), C30H38N7O18P3S, charge -4, SMILES CC(C)(COP(=O)([O-])OP(=O)([O-])OC[C@H]1O[C@@H](N2C=NC3=C2N=CN=C3N)[C@H](O)[C@@H]1OP(=O)([O-])[O-])[C@@H](O)C(=O)NCCC(=O)NCCSC(=O)C=CC1=CC=C(O)C=C1
- H(+) (MNXM1; mnx:PROTON), H, charge 1, SMILES [H+]
- 4-coumaroyltriacetic acid lactone (MNXM12564; chebi:78023), C15H12O5, charge 0, SMILES O=C(/C=C/C1=CC=C(O)C=C1)CC1=CC(O)=CC(=O)O1
- CO2 (MNXM13; chebi:16526), CO2, charge 0, SMILES O=C=O
- CoA (MNXM727276; chebi:57287), C21H32N7O16P3S, charge -4, SMILES CC(C)(COP(=O)([O-])OP(=O)([O-])OC[C@H]1O[C@@H](N2C=NC3=C2N=CN=C3N)[C@H](O)[C@@H]1OP(=O)([O-])[O-])[C@@H](O)C(=O)NCCC(=O)NCCS

The same reaction in each source database:
- SABIO-RK: 3 Malonyl-CoA + 4-Coumaroyl-CoA = 4 Coenzyme A + 3 CO2 + p-Coumaroyltriacetic acid lactone

Names: chalcone synthase
EC numbers: 2.3.1.74 (chalcone synthase)
Source identifiers: SABIO-RK 15571
MetaNetX MNXR197093
